MQC mechanisms (Created with FigDraw)
Mitochondrial quality control in diabetes mellitus and complications: molecular mechanisms and therapeutic strategies. Yanling Chen, et al. Cell Death Dis. 2025 Dec;16(1). PMC12391366, F1

Mitogenesis: Nuclear DNA and mitochondrial DNA are responsible for the synthesis of new mitochondria, a process regulated by coactivators and transcription factors through membrane protein transport mechanisms. Mitochondrial dynamics: The fusion is mediated by OMM proteins (MFN1 and MFN2), and the fission is mediated by the interaction between DRP1 and fission factors (Fis1. Mff, Mid49, Mid51). Mitophagy: The process is mainly mediated by the PINK1/Parkin pathway and mitochondrial membrane protein receptor-dependent signaling pathway. MDVs biogenesis: Mitochondria selectively release components and even damaged mtDNA through MDVs, which are degraded through specific transport pathways to lysosomes. Mitocytosis: Mitochondria are translocated to migrasomes, and migrating cells selectively bind damaged mitochondria to motor proteins, localize them to the cell’s periphery, and ultimately discharge them outside the cell to be removed. Licensed mitophagy: A cell transfers its own damaged mitochondrial components to extracellular vesicles to be released and eliminated with the help of mitophagy of another cell. Mitochondria transfer: When endogenous mitogenesis is deficient, the cell replenishes exogenous healthy mitochondria from outside other cells via mitochondrial transfer

Candidate Homo sapiens genes, from OCR of the figure and alias matching: FUNDC1, PHB2, BNIP3, TFB1M, TFAM, PINK1, PARL, TFB2M, FIS1, MFF, NRF1, MFN1, OPA1, MFN2, KIF5B
